Pathway figure: Axon guidance pathway involving neuropilin 1
Paper: NRP1 is targeted by miR-130a and miR-130b, and is associated with multidrug resistance in epithelial ovarian cancer based on integrated gene network analysis. CHANGXIAN CHEN, et al. Mol Med Rep. 2016 Jan;13(1):188-196. PMC4686085, F4
Text mining of the figure suggests these Homo sapiens genes: TH, NEK1, DCC, RHOA, CDC42, FYN, CXCR4, ROBO2, ROBO1, ROBO3, FES, SEMA3A, RHOD, RAD1, SEMA7A
Text mining of the figure suggests these Mus musculus genes: Th, tor, Nek1, Dcc, Rhoa, Cdc42, Fyn, ras, Cxcr4, Robo2, Robo1, It, Robo3, Sh3, Fes, Sema3a, Rhod, Rad1, Sema7a

Caption: Axon guidance pathway involving neuropilin 1. Axon guidance acts as one of multiple developmental events in the mitogen-activated protein kinase signaling pathway (circled) ().
